Pathway figure: Local anesthetic bupivacaine induced ovarian and prostate cancer apoptotic cell death and underlying mechanisms in vitro
Paper: Local anesthetic bupivacaine induced ovarian and prostate cancer apoptotic cell death and underlying mechanisms in vitro. Wei Xuan, et al. Sci Rep. 2016;6:26277. PMC4872542, F9
Candidate Homo sapiens genes, from OCR of the figure and alias matching: GSK3B, CASP8, CASP9, CASP3, FAS

Caption: Bupivacaine induced ovarian cancer (SKOV3) cell death was associated with the activation of caspase 8 and 9, while only cleaved caspase 8 involved in prostate cancer cell death. The death pathway induced by bupivacaine is not linked to FAS receptor. The phosphorylation of GSK-3β on tyr 216 residue promote the sensitivity of ovarian cancer cells to bupivacaine induced cytotoxicity. Dashed line: death pathway for prostate cancer, solid line: death pathway for ovarain cancer. FAS-L = FAS ligand; GSK-3β = Glycogen synthase kinase-3β.
